Organism: Burkholderia pseudomallei (strain 1710b)

Sub-pathway: D-ribose 5-phosphate from D-ribulose 5-phosphate (non-oxidative stage)
Step 1 of 1: Ribose-5-phosphate isomerase A, gene rpiA (BURPS1710b_1973), UniProt Q3JST3, EC 5.3.1.6
  aldehydo-D-ribose 5-phosphate = D-ribulose 5-phosphate [RHEA:14657]
  Function: Catalyzes the reversible conversion of ribose-5-phosphate to ribulose 5-phosphate.
  Evidence for the pathway: by sequence model

Sub-pathway: D-glyceraldehyde 3-phosphate and beta-D-fructose 6-phosphate from D-ribose 5-phosphate and D-xylulose 5-phosphate (non-oxidative stage)
Step 2 of 3: Transaldolase, gene tal (BURPS1710b_1326), UniProt Q3JUL7, EC 2.2.1.2
  D-sedoheptulose 7-phosphate + D-glyceraldehyde 3-phosphate = D-erythrose 4-phosphate + beta-D-fructose 6-phosphate [RHEA:17053]
  Location: Cytoplasm
  Evidence for the pathway: by sequence model

Pathway: pentose phosphate pathway (carbohydrate degradation) in Burkholderia pseudomallei (strain 1710b).
